Automatic matches of the figure's words to Homo sapiens gene names (unchecked): C2, C1R, C1S, PLG, CPE, ACE, MASP1, ANGPT1

Caption: Endothelial signaling pathways regulating vascular permeability and barrier stability relevant to HAE. The schematic summarizes key permeability-promoting pathways triggered by bradykinin and VEGF, and barrier-stabilizing signaling mediated by ANGPT1–Tie2. Bradykinin binding to B2R activates PLC, generating DAG and elevating intracellular Ca²+, which together activate PKC. PKC-dependent phosphorylation of junctional components (e.g., occludin/ZO-1 and related tight-junction complexes) contributes to junction destabilization, while Ca²+ also activates PLA2 to promote PGI2 production and stimulates eNOS to generate NO, collectively modulating vascular tone and endothelial permeability. VEGF–VEGFR signaling activates Src and PI3K/Akt and also engages PLCγ-dependent Ca²+ signaling, converging on Rac/eNOS and PKC/PLA2 pathways to disrupt junctional integrity and promote leakage. In contrast, ANGPT1-activated Tie2 signaling promotes PI3K/Akt-dependent Rac1 activity, supports VE-cadherin–based adherens junction assembly, and suppresses inflammatory activation, thereby strengthening barrier function. The upper panel compares an intact endothelial glycocalyx under laminar flow with glycocalyx degradation under disturbed shear stress, which favors downstream eNOS activation and vasodilation and is associated with increased vascular leakage
Paper: Endothelial barrier disorder in hereditary angioedema: molecular mechanisms and therapeutic implications. Nan Zhou, et al. Front Immunol. 2026 Jun 01;17(NA). PMC13265283, F2
Pathway figure: Endothelial signaling pathways regulating vascular permeability and barrier stability relevant to HAE
